Organism: Pseudomonas aeruginosa PAO1
Location: Cytoplasmic Membrane
General function: signal transduction, chemotaxis, phosphorelay signal transduction system
Specific function: signal transducer activity, phosphorelay sensor kinase activity

## Gene Ontology
Component: membrane
Function: signal transducer activity; phosphorelay sensor kinase activity
Process: signal transduction; chemotaxis; phosphorelay signal transduction system

Protein: probable chemotaxis transducer (PA1930)